Nitrofurazone
organism not stated, Comparative Toxicogenomics Database, MeSH D009583

Interactions in context:
- [Hypoxanthine co-treated with XDH protein] results in increased reduction of Nitrofurazone (PMID 19017535)
